Curated chemical-gene interactions, Comparative Toxicogenomics Database
Organism: Homo sapiens

The compound results in increased expression of mRNA:
- HMOX1 (PMID 31755747)

Compound: N-bromoacetamide (MeSH C016272)
